13(1)-Hydroxy-Mg-protoporphyrin IX 13-monomethyl ester (cpd08629) in ModelSEED biochemistry

formula C35H33MgN4O5, charge -1, mass 613.0; SMILES C=CC1=C(C)C2=[N]3->[Mg]45<-[N]6=C(C=c7c(C)c(C=C)c([n]74)=C2)C(C)=C(CCC(=O)[O-])C6=Cc2c(C(O)CC(=O)OC)c(C)c([n]25)C=C13; InChIKey UBPLCKJFMHIAGQ-JXBSUKTBSA-M

Synonyms: 13(1)-Hydroxy-magnesium-protoporphyrin IX 13-monomethyl ester; 131-hydroxy-Mg-protoporphyrin IX 13-monomethyl ester; 131-hydroxy-magnesium-protoporphyrin IX 13-monomethyl ester

KEGG C11829; MetaCyc 13-HYDROXY-MAGNESIUM-PROTOPORP; BiGG hmppp9

Formed in:
- NADPH + O2 + H+ + Mg-Protoporphyrin IX 13-monomethyl ester => H2O + NADP + 13(1)-Hydroxy-Mg-protoporphyrin IX 13-monomethyl ester (rxn04152, EC 1.14.13.81)
- H2O + Mg-Protoporphyrin IX 13-monomethyl ester <=> 2 H+ + 13(1)-Hydroxy-Mg-protoporphyrin IX 13-monomethyl ester (rxn04155)
- H2O + Mg-Protoporphyrin IX 13-monomethyl ester + A <=> 13(1)-Hydroxy-Mg-protoporphyrin IX 13-monomethyl ester + AH2 (rxn11665)
- H2O + NADPH + Mg-Protoporphyrin IX 13-monomethyl ester <=> NADP + 3 H+ + 13(1)-Hydroxy-Mg-protoporphyrin IX 13-monomethyl ester (rxn25160, EC 1.14.13.-)
- NADPH + O2 + Mg-Protoporphyrin IX 13-monomethyl ester => NADP + 13(1)-Hydroxy-Mg-protoporphyrin IX 13-monomethyl ester (rxn30853)
- NADPH + O2 + H+ + Magnesium protoporphyrin IX monomethyl ester <=> H2O + NADP + 13(1)-Hydroxy-Mg-protoporphyrin IX 13-monomethyl ester (rxn35400)
- H2O + S-Adenosyl-L-methionine + Mg-Protoporphyrin IX 13-monomethyl ester <=> L-Methionine + H+ + 5'-Deoxyadenosine + 13(1)-Hydroxy-Mg-protoporphyrin IX 13-monomethyl ester (rxn46959)
Consumed in:
- NADPH + O2 + H+ + 13(1)-Hydroxy-Mg-protoporphyrin IX 13-monomethyl ester => 2 H2O + NADP + 13(1)-Oxo-Mg-protoporphyrin IX 13-monomethyl ester (rxn04153, EC 1.14.13.81)
- 13(1)-Hydroxy-Mg-protoporphyrin IX 13-monomethyl ester <=> 2 H+ + 13(1)-Oxo-Mg-protoporphyrin IX 13-monomethyl ester (rxn04156)
- 13(1)-Hydroxy-Mg-protoporphyrin IX 13-monomethyl ester + A <=> 13(1)-Oxo-Mg-protoporphyrin IX 13-monomethyl ester + AH2 (rxn11666)
- NADH + H+ + 13(1)-Hydroxy-Mg-protoporphyrin IX 13-monomethyl ester => H2O + NAD + Mg-Protoporphyrin IX 13-monomethyl ester (rxn11940)
- NAD + 13(1)-Hydroxy-Mg-protoporphyrin IX 13-monomethyl ester <=> NADH + H+ + 13(1)-Oxo-Mg-protoporphyrin IX 13-monomethyl ester (rxn11941)
- NADPH + 13(1)-Hydroxy-Mg-protoporphyrin IX 13-monomethyl ester => NADP + 3 H+ + 13(1)-Oxo-Mg-protoporphyrin IX 13-monomethyl ester (rxn25161, EC 1.14.13.-)
- NADPH + O2 + 13(1)-Hydroxy-Mg-protoporphyrin IX 13-monomethyl ester => NADP + 13(1)-Oxo-Mg-protoporphyrin IX 13-monomethyl ester (rxn30854)
- S-Adenosyl-L-methionine + 13(1)-Hydroxy-Mg-protoporphyrin IX 13-monomethyl ester <=> L-Methionine + H+ + 5'-Deoxyadenosine + 13(1)-Oxo-Mg-protoporphyrin IX 13-monomethyl ester (rxn40559)